3-bromoacetylamino benzoic acid ethyl ester
Mus musculus, Comparative Toxicogenomics Database, MeSH C416782

Effects on cell and tissue processes:
- 3-bromoacetylamino benzoic acid ethyl ester results in increased positive regulation of cell death, in Precursor Cells, T-Lymphoid, Cell Line, Tumor (PMID 11077052)
